hsa-miR-1193
Organism: Homo sapiens
Identifier: MIMAT0015049

Regulation collected from pathway and interaction resources:
- HNF4A (Hepatocyte nuclear factor 4-alpha) induces transcription of hsa-miR-1193 [TransmiR; PMID 23775631]